# Neoeriocitrin
KEGG compound C09805
Also called: Eriodictyol 7-O-neohesperidoside

Properties
Formula: C27H32O15
Exact mass: 596.1741
Mol weight: 596.53

Classification
Lipids > PK  Polyketides > PK12 Flavonoids > PK1214 Flavanones
Phytochemical compounds > Flavonoids > Flavonoids > Flavanones
Glycosides > O-glycosides > Flavonoid glycosides > Flavanones
Dietary phytochemicals [br08012.html] > Flavonoids

Cross-references
CAS: 13241-32-2
PubChem: 11993
ChEBI: 7502
LIPIDMAPS: LMPK12140359
KNApSAcK: C00000986
NIKKAJI: J213.772K
